RHEA:37019: D-serine + A + H2O = 3-hydroxypyruvate + AH2 + NH4(+)

Left side:
- D-serine [D-serine zwitterion]: CHEBI:35247; formula C3H7NO3, charge 0; SMILES [NH3+][C@H](CO)C(=O)[O-]
- A [hydrogen acceptor]: CHEBI:13193; formula R, charge 0; SMILES *
- H2O [water]: CHEBI:15377; formula H2O, charge 0; SMILES O
Right side:
- 3-hydroxypyruvate: CHEBI:17180; formula C3H3O4, charge -1; SMILES O=C([O-])C(=O)CO
- AH2 [hydrogen donor]: CHEBI:17499; formula H2R, charge 0; SMILES [H]*[H]
- NH4(+) [ammonium]: CHEBI:28938; formula H4N, charge 1; SMILES [NH4+]
Reaction SMILES (left to right): [NH3+][C@H](CO)C(=O)[O-].*.[H]O[H]>>O=C([O-])C(=O)CO.[H]*[H].[H][N+]([H])([H])[H]
Status: approved, chemically balanced.

Literature: PMID:6113535
